Association of l-Arginine Supplementation with Markers of Endothelial Function in Patients with Cardiovascular or Metabolic Disorders: A Systematic Review and Meta-Analysis
Association of l-Arginine Supplementation with Markers of Endothelial Function in Patients with Cardiovascular or Metabolic Disorders: A Systematic Review and Meta-Analysis. Josianne Rodrigues-Krause, et al. Nutrients. 2019 Jan;11(1):15. PMC6357192, F1a

Mechanisms for lowering nitric oxide (NO) availability in cardiovascular and metabolic disorders (A). Increased angiotensin II (AngII) levels, asymmetric dimethylarginine (ADMA), and low plasma l-arginine concentration are all conditions likely to reduce NO· production. Inflamed adipose tissue (due to its expansion—obesity) can lead to (i) ↑ release of inflammatory cytokines; (ii) ↑ release of AngII; (iii) ↑ protein catabolism (due to the pro-inflammatory state); and (iv) ↑ activation of macrophages. Angiotensin II, acting through its receptor (AT1R), increases generation of superoxide (O2−), primarily through activation of reduced nicotinamide adenine dinucleotide phosphate (NAD(P)H) oxidase. O2− reacts with NO∙ to form peroxynitrite (ONOO∙), a very reactive and destructive molecule, leading to decreased availability of NO∙. Moreover, superoxide is a known inhibitor of dimethylarginine dimethylhydrolase (DDAH), a key regulatory enzyme, which controls the metabolism of ADMA. ADMA is an endogenous methylated amino acid that inhibits the constitutive endothelial and neuronal isoforms of nitric oxide synthase (NOS). ADMA is released by protein hydrolysis; thus, increased catabolism induced by several inflammatory cytokines can elevate the ADMA levels. As DDAH uses ADMA as a substrate and regulates plasma levels of ADMA, it may influence the bioavailability of NO∙ and possibly contribute to changes in blood pressure. Homocysteine (an indirect substrate for the synthesis of ADMA) is also an inhibitor of the DDAH enzyme (via oxidation of a sulfhydryl group). Activation of macrophages (by pro-inflammatory cytokines) may lead to arginase secretion, an enzyme that metabolizes l-arginine to urea and l-ornithine. Chronically elevated arginase plasma levels can reduce plasma concentration and availability of l-arginine for NO∙ synthesis. l-Ornithine may also compete for the same transporter used by l-arginine (cationic amino acid transporter (CAT-1)) at the cell membrane level. In addition, low availability of l-arginine to NOS enzymes can increase superoxide synthesis via a mechanism known as endothelial NOS (eNOS) uncoupling (in the absence of sufficient l-arginine, the enzyme donates electrons to oxygen forming superoxide; however, considering the l-arginine concentrations in plasma/cells and the Michaelis constant (Km) of eNOS, the contribution of this pathway to superoxide production is still under debate). How l-arginine supplementation can aid the condition (B). l-Arginine supplementation can restore the levels of l-arginine and NO∙ by (i) preventing eNOS uncoupling (thus reducing superoxide formation); (ii) providing enough l-arginine for NO synthesis according to the physiological requirements; (iii) increasing guanosine triphosphate (GTP) cyclohydrolase I activity )an enzyme that is activated by l-arginine, and is the rate-limiting enzyme for the synthesis of tetrahydrobiopterin (BH4)—an essential co-factor for NOS activity). Both l-arginine and NO∙ have important metabolic functions, increasing protein synthesis pathways (by activating mammalian target of rapamycin (mTOR)) and through activation of adenosine monophosphate (AMP)-activated protein kinase (AMPK) and peroxisome proliferator-activated receptor gamma coactivator 1α (PGC-1α), lead to mitochondrial biogenesis. Metabolization of l-arginine by arginase may lead to polyamine synthesis, essential for cell growth and angiogenesis. Altogether, increased blood vessels and vasodilation (induced by normalization of NO∙ availability) will lead to increased nutrient delivery and oxygen consumption. For details on mechanisms, please read References [,,]. This model describes several possibilities of mechanisms in a representative cell. Mechanisms may vary between cells due to the presence or absence of enzymes, receptors, and transporters.

Automatic matches of the figure's words to Homo sapiens gene names (unchecked): NOS1, NOS2, NOS3, DDAH2, DDAH1, SLC7A1
